EC 4.1.99.12: 3,4-dihydroxy-2-butanone-4-phosphate synthase

Reaction catalysed:
- D-ribulose 5-phosphate = (2S)-2-hydroxy-3-oxobutyl phosphate + formate + H(+)
Other names: DHBP synthase; L-3,4-dihydroxybutan-2-one-4-phosphate synthase
Comments:
- The reaction involves an intramolecular skeletal rearrangement, with the bonds in D-ribulose 5-phosphate that connect C-3 and C-5 to C-4 being broken, C-4 being removed as formate and reconnection of C-3 and C-5.
- The phosphorylated four-carbon product (L-3,4-dihydroxybutan-2-one 4-phosphate) is an intermediate in the biosynthesis of riboflavin.
Class: Lyases (EC 4.-.-.-) > Carbon-carbon lyases (EC 4.1.-.-) > Other carbon-carbon lyases (EC 4.1.99.-)
Rhea reactions: D-ribulose 5-phosphate = (2S)-2-hydroxy-3-oxobutyl phosphate + formate + H(+) (RHEA:18457)
Cofactors recorded on its proteins: Mg(2+) (246), Mn(2+) (246), Zn(2+) (83)
Pathways recorded on its proteins:
- Cofactor biosynthesis; riboflavin biosynthesis; 2-hydroxy-3-oxobutyl phosphate from D-ribulose 5-phosphate (246)
- Cofactor biosynthesis; riboflavin biosynthesis; 5-amino-6-(D-ribitylamino)uracil from GTP (83)

Swiss-Prot proteins (246 in 244 organisms):
- Actinobacillus pleuropneumoniae (Haemophilus pleuropneumoniae): ribBA (P50855)
- Actinobacillus pleuropneumoniae serotype 3 (strain JL03): ribBA (B0BTN8)
- Actinobacillus pleuropneumoniae serotype 5b (strain L20): ribBA (A3MZA2)
- Actinobacillus pleuropneumoniae serotype 7 (strain AP76): ribBA (B3H0P8)
- Aeromonas hydrophila subsp. hydrophila (strain ATCC 7966 / DSM 30187 / BCRC 13018 / CCUG 14551 / JCM 1027 / KCTC 2358 / NCIMB 9240 / NCTC 8049): ribB (A0KHV1)
- Aeromonas salmonicida (strain A449): ribB (A4SKH7)
- Agrobacterium fabrum (strain C58 / ATCC 33970) (Agrobacterium tumefaciens (strain C58)): ribB (Q8UE66)
- Aliivibrio fischeri (Vibrio fischeri): ribB (Q9L6K8)
- Aquifex aeolicus (strain VF5): ribBA (O66679)
- Arabidopsis thaliana (Mouse-ear cress): RIBA1 (P47924), RIBA2 (Q6NLQ7)
- Archaeoglobus fulgidus (strain ATCC 49558 / DSM 4304 / JCM 9628 / NBRC 100126 / VC-16): ribB (O28173)
- Bacillus amyloliquefaciens (Bacillus velezensis): ribBA (P51695)
- Bacillus anthracis: ribBA (Q81MB6)
- Bacillus anthracis (strain A0248): ribBA (C3P7P7)
- Bacillus anthracis (strain CDC 684 / NRRL 3495): ribBA (C3LIX7)
- Bacillus cereus (strain 03BB102): ribBA (C1EQY5)
- Bacillus cereus (strain AH187): ribBA (B7HNM8)
- Bacillus cereus (strain AH820): ribBA (B7JLW6)
- Bacillus cereus (strain ATCC 10987 / NRS 248): ribBA (Q731I5)
- Bacillus cereus (strain ATCC 14579 / DSM 31 / CCUG 7414 / JCM 2152 / NBRC 15305 / NCIMB 9373 / NCTC 2599 / NRRL B-3711): ribBA (Q818X6)
- Bacillus cereus (strain B4264): ribBA (B7HAY4)
- Bacillus cereus (strain G9842): ribBA (B7IWM5)
- Bacillus cereus (strain Q1): ribBA (B9IWX4)
- Bacillus cereus (strain ZK / E33L): ribBA (Q635H0)
- Bacillus cytotoxicus (strain DSM 22905 / CIP 110041 / 391-98 / NVH 391-98): ribBA (A7GSD5)
- Bacillus mycoides (strain KBAB4) (Bacillus weihenstephanensis): ribBA (A9VG50)
- Bacillus subtilis (strain 168): ribBA (P17620)
- Bacillus thuringiensis (strain Al Hakam): ribBA (A0RIB3)
- Bacillus thuringiensis subsp. konkukian (strain 97-27): ribBA (Q6HE54)
- Bacillus velezensis (strain DSM 23117 / BGSC 10A6 / LMG 26770 / FZB42) (Bacillus amyloliquefaciens subsp. plantarum): ribBA (A7Z675)
- Bacteroides fragilis (strain ATCC 25285 / DSM 2151 / CCUG 4856 / JCM 11019 / LMG 10263 / NCTC 9343 / Onslow / VPI 2553 / EN-2): ribBA (Q5LHT1)
- Bacteroides fragilis (strain YCH46): ribBA (Q64YT3)
- Bacteroides thetaiotaomicron (strain ATCC 29148 / DSM 2079 / JCM 5827 / CCUG 10774 / NCTC 10582 / VPI-5482 / E50): ribBA (Q8A528)
- Baumannia cicadellinicola subsp. Homalodisca coagulata: ribB (Q1LSL6)
- Blochmanniella floridana: ribB (Q7VQQ4)
- Bordetella bronchiseptica (strain ATCC BAA-588 / NCTC 13252 / RB50) (Alcaligenes bronchisepticus): ribB (Q7WDL7)
- Bordetella parapertussis (strain 12822 / ATCC BAA-587 / NCTC 13253): ribB (Q7W2M1)
- Bordetella pertussis (strain Tohama I / ATCC BAA-589 / NCTC 13251): ribB (Q7VSF4)
- Brevibacillus brevis (strain 47 / JCM 6285 / NBRC 100599): ribBA (C0ZKW2)
- Buchnera aphidicola subsp. Acyrthosiphon pisum (strain 5A): ribB (B8D8L7)
- Buchnera aphidicola subsp. Acyrthosiphon pisum (strain APS) (Acyrthosiphon pisum symbiotic bacterium): ribB (P57167)
- Buchnera aphidicola subsp. Acyrthosiphon pisum (strain Tuc7): ribB (B8D6X1)
- Buchnera aphidicola subsp. Baizongia pistaciae (strain Bp): ribB (P59556)
- Buchnera aphidicola subsp. Schizaphis graminum (strain Sg): ribB (Q8KA55)
- Campylobacter jejuni subsp. jejuni serotype O:2 (strain ATCC 700819 / NCTC 11168): ribB (Q9PHU4)
- Candida albicans (strain SC5314 / ATCC MYA-2876) (Yeast): RIB3 (Q5A3V6)
- Chlamydia muridarum (strain MoPn / Nigg): ribBA (Q9PLJ5)
- Chlamydia pneumoniae (Chlamydophila pneumoniae): ribBA (Q9Z734)
- Chlamydia trachomatis serovar D (strain ATCC VR-885 / DSM 19411 / UW-3/Cx): ribBA (O84736)
- Chlorobium limicola (strain DSM 245 / NBRC 103803 / 6330): ribB (B3EEP4)
- Chlorobium luteolum (strain DSM 273 / BCRC 81028 / 2530) (Pelodictyon luteolum): ribBA (Q3B2I6)
- Chlorobium phaeovibrioides (strain DSM 265 / 1930) (Prosthecochloris vibrioformis (strain DSM 265)): ribBA (A4SFY4)
- Chloroherpeton thalassium (strain ATCC 35110 / GB-78): ribB (B3QWA4)
- Chromobacterium violaceum (strain ATCC 12472 / DSM 30191 / JCM 1249 / CCUG 213 / NBRC 12614 / NCIMB 9131 / NCTC 9757 / MK): ribB (Q7NQC4)
- Citrobacter koseri (strain ATCC BAA-895 / CDC 4225-83 / SGSC4696): ribB (A8APS7)
- Clostridium botulinum (strain ATCC 19397 / Type A): ribB (A7FXH7)
- Clostridium botulinum (strain Hall / ATCC 3502 / NCTC 13319 / Type A): ribB (A5I603)
- Clostridium botulinum (strain Langeland / NCTC 10281 / Type F): ribB (A7GHE0)
- Clostridium novyi (strain NT): ribBA (A0Q3H7)
- Corynebacterium ammoniagenes (Brevibacterium ammoniagenes): ribBA (O24752)
- Corynebacterium glutamicum (strain ATCC 13032 / DSM 20300 / JCM 1318 / BCRC 11384 / CCUG 27702 / LMG 3730 / NBRC 12168 / NCIMB 10025 / NRRL B-2784 / 534): ribBA (Q8NQ52)
- Corynebacterium glutamicum (strain R): ribBA (A4QEG9)
- Cronobacter sakazakii (strain ATCC BAA-894) (Enterobacter sakazakii): ribB (A7MP95)
- Cupriavidus pinatubonensis (strain JMP 134 / LMG 1197) (Cupriavidus necator (strain JMP 134)): ribB (Q46TZ9)
- Cytophaga hutchinsonii (strain ATCC 33406 / DSM 1761 / CIP 103989 / NBRC 15051 / NCIMB 9469 / D465): ribBA (Q11WK6)
- Desulfatibacillum aliphaticivorans: ribB (B8FLF4)
- Desulforamulus reducens (strain ATCC BAA-1160 / DSM 100696 / MI-1) (Desulfotomaculum reducens): ribB (A4J2L3)
- Desulforapulum autotrophicum (strain ATCC 43914 / DSM 3382 / VKM B-1955 / HRM2) (Desulfobacterium autotrophicum): ribB (C0QJB0)
- Desulfotalea psychrophila (strain LSv54 / DSM 12343): ribB (Q6AQE3)
- Desulfovibrio desulfuricans (strain ATCC 27774 / DSM 6949 / MB): ribB (B8J4Q5)
- Edwardsiella ictaluri (strain 93-146): ribB (C5BHH8)
- Endomicrobium trichonymphae: ribBA (B1H0I0)
- Enterobacter sp. (strain 638): ribB (A4WEI2)
- Erwinia tasmaniensis (strain DSM 17950 / CFBP 7177 / CIP 109463 / NCPPB 4357 / Et1/99): ribB (B2VGK1)
- Escherichia coli (strain 55989 / EAEC): ribB (B7LGI1)
- Escherichia coli (strain ATCC 8739 / DSM 1576 / NBRC 3972 / NCIMB 8545 / WDCM 00012 / Crooks): ribB (B1ISB5)
- Escherichia coli (strain K12 / DH10B): ribB (B1XG46)
- Escherichia coli (strain K12 / MC4100 / BW2952): ribB (C4ZQV9)
- Escherichia coli (strain K12): ribB (P0A7J0)
- Escherichia coli (strain SE11): ribB (B6I413)
- Escherichia coli (strain SMS-3-5 / SECEC): ribB (B1LF38)
- Escherichia coli (strain UTI89 / UPEC): ribB (Q1R6T4)
- Escherichia coli O127:H6 (strain E2348/69 / EPEC): ribB (B7UIV5)
- Escherichia coli O139:H28 (strain E24377A / ETEC): ribB (A7ZRS4)
- Escherichia coli O157:H7: ribB (P0A7J1)
- Escherichia coli O157:H7 (strain EC4115 / EHEC): ribB (B5YR87)
- Escherichia coli O17:K52:H18 (strain UMN026 / ExPEC): ribB (B7ND35)
- Escherichia coli O1:K1 / APEC: ribB (A1AFX0)
- Escherichia coli O45:K1 (strain S88 / ExPEC): ribB (B7MAC3)
- Escherichia coli O6:H1 (strain CFT073 / ATCC 700928 / UPEC): ribB (Q8FDH9)
- Escherichia coli O6:K15:H31 (strain 536 / UPEC): ribB (Q0TD60)
- Escherichia coli O7:K1 (strain IAI39 / ExPEC): ribB (B7NJQ5)
- Escherichia coli O8 (strain IAI1): ribB (B7LZJ1)
- Escherichia coli O81 (strain ED1a): ribB (B7N0J6)
- Escherichia coli O9:H4 (strain HS): ribB (A8A4J8)
- Escherichia fergusonii (strain ATCC 35469 / DSM 13698 / CCUG 18766 / IAM 14443 / JCM 21226 / LMG 7866 / NBRC 102419 / NCTC 12128 / CDC 0568-73): ribB (B7LQC3)
- Geobacillus sp. (strain WCH70): ribBA (C5D3N0)
- Haemophilus influenzae (strain 86-028NP): ribB (Q4QMD5)
- Haemophilus influenzae (strain ATCC 51907 / DSM 11121 / KW20 / Rd): ribB (P44866)
- Haemophilus influenzae (strain PittEE): ribB (A5UDW2)
- Haemophilus influenzae (strain PittGG): ribB (A5UHR8)
- Hamiltonella defensa subsp. Acyrthosiphon pisum (strain 5AT): ribB (C4K8P2)
- Helicobacter hepaticus (strain ATCC 51449 / 3B1): ribB (Q7VJN5)
- Helicobacter pylori (strain ATCC 700392 / 26695) (Campylobacter pylori): ribB (O25484)
- Helicobacter pylori (strain J99 / ATCC 700824) (Campylobacter pylori J99): ribB (Q9ZL40)
- Histophilus somni (strain 129Pt) (Haemophilus somnus): ribB (Q0I132)
- Histophilus somni (strain 2336) (Haemophilus somnus): ribB (B0UX44)
- Klebsiella pneumoniae subsp. pneumoniae (strain ATCC 700721 / MGH 78578): ribB (A6TE29)
- Klebsiella variicola (strain 342) (Klebsiella pneumoniae): ribB (B5XU43)
- Mannheimia succiniciproducens (strain KCTC 0769BP / MBEL55E): ribB (Q65W81)
- Maridesulfovibrio salexigens (strain ATCC 14822 / DSM 2638 / NCIMB 8403 / VKM B-1763) (Desulfovibrio salexigens): ribB (C6BVV4)
- Methanocaldococcus jannaschii (strain ATCC 43067 / DSM 2661 / JAL-1 / JCM 10045 / NBRC 100440) (Methanococcus jannaschii): ribB (Q60364)
- Methanocorpusculum labreanum (strain ATCC 43576 / DSM 4855 / Z): ribB (A2SQG6)
- Methanosarcina acetivorans (strain ATCC 35395 / DSM 2834 / JCM 12185 / C2A): ribB (Q8TT89)
- Methanosarcina mazei (strain ATCC BAA-159 / DSM 3647 / Goe1 / Go1 / JCM 11833 / OCM 88) (Methanosarcina frisia): ribB (Q8PW86)
- Methanothermobacter thermautotrophicus (strain ATCC 29096 / DSM 1053 / JCM 10044 / NBRC 100330 / Delta H) (Methanobacterium thermoautotrophicum): ribB (O27543)
- Mycobacterium avium (strain 104): ribBA (A0QI09)
- Mycobacterium bovis (strain ATCC BAA-935 / AF2122/97): ribBA (P0A5V1)
- Mycobacterium bovis (strain BCG / Pasteur 1173P2): ribBA (A1KIK4)
- Mycobacterium bovis (strain BCG / Tokyo 172 / ATCC 35737 / TMC 1019): ribBA (C1AN60)
- Mycobacterium marinum (strain ATCC BAA-535 / M): ribBA (B2HP67)
- Mycobacterium tuberculosis (strain ATCC 25177 / H37Ra): ribBA (A5U2B7)
- Mycobacterium tuberculosis (strain ATCC 25618 / H37Rv): ribBA (P9WHF1)
- Mycobacterium tuberculosis (strain CDC 1551 / Oshkosh): ribBA (P9WHF0)
- Mycobacterium ulcerans (strain Agy99): ribBA (A0PPL6)
- Mycobacteroides abscessus (strain ATCC 19977 / DSM 44196 / CCUG 20993 / CIP 104536 / JCM 13569 / NCTC 13031 / TMC 1543 / L948) (Mycobacterium abscessus): ribBA (B1MCA4)
- Mycolicibacterium gilvum (strain PYR-GCK) (Mycobacterium gilvum (strain PYR-GCK)): ribBA (A4TC13)
- Mycolicibacterium paratuberculosis (strain ATCC BAA-968 / K-10) (Mycobacterium paratuberculosis): ribBA (Q741F1)
- Mycolicibacterium vanbaalenii (strain DSM 7251 / JCM 13017 / BCRC 16820 / KCTC 9966 / NRRL B-24157 / PYR-1) (Mycobacterium vanbaalenii): ribBA (A1T8K1)
- Neisseria meningitidis serogroup A / serotype 4A (strain DSM 15465 / Z2491): ribB (Q9JU97)
- Neisseria meningitidis serogroup B (strain ATCC BAA-335 / MC58): ribB (Q9JZ77)
- Nitratidesulfovibrio vulgaris (strain ATCC 29579 / DSM 644 / CCUG 34227 / NCIMB 8303 / VKM B-1760 / Hildenborough) (Desulfovibrio vulgaris): ribB (Q72B63)
- Nitratidesulfovibrio vulgaris (strain DP4) (Desulfovibrio vulgaris): ribB (A1VD83)
- Nocardia farcinica (strain IFM 10152): ribBA (Q5YTP3)
- Oceanobacillus iheyensis (strain DSM 14371 / CIP 107618 / JCM 11309 / KCTC 3954 / HTE831): ribB (Q8CWF6)
- Oleidesulfovibrio alaskensis (strain ATCC BAA-1058 / DSM 17464 / G20) (Desulfovibrio alaskensis): ribB (Q313P5)
- Oryza sativa subsp. japonica (Rice): RIBA1 (Q6Z234), RIBA2 (Q0E079)
- Parabacteroides distasonis (strain ATCC 8503 / DSM 20701 / CIP 104284 / JCM 5825 / NCTC 11152): ribBA (A6LHN0)
- Pasteurella multocida (strain Pm70): ribB (P57940)
- Pectobacterium atrosepticum (strain SCRI 1043 / ATCC BAA-672) (Erwinia carotovora subsp. atroseptica): ribB (Q6D8S3)
- Pectobacterium carotovorum subsp. carotovorum (strain PC1): ribB (C6D9P9)
- Pelobacter propionicus (strain DSM 2379 / NBRC 103807 / OttBd1): ribB (A1AKS6)
- Pelodictyon phaeoclathratiforme (strain DSM 5477 / BU-1): ribBA (B4SE30)
- Phocaeicola vulgatus (strain ATCC 8482 / DSM 1447 / JCM 5826 / CCUG 4940 / NBRC 14291 / NCTC 11154) (Bacteroides vulgatus): ribBA (A6KWQ7)
- Photobacterium leiognathi: ribB (Q02008)
- Photobacterium phosphoreum: ribB (P51962)
- Photobacterium profundum (strain SS9): ribB (Q6LIW0)
- Photorhabdus laumondii subsp. laumondii (strain DSM 15139 / CIP 105565 / TT01) (Photorhabdus luminescens subsp. laumondii): ribB (Q7N0C8)
- Porphyromonas gingivalis (strain ATCC 33277 / DSM 20709 / CIP 103683 / JCM 12257 / NCTC 11834 / 2561): ribBA (B2RIG7)
- Porphyromonas gingivalis (strain ATCC BAA-308 / W83): ribBA (Q7MWK9)
- Prosthecochloris aestuarii (strain DSM 271 / SK 413): ribBA (B4S5Y8)
- Proteus mirabilis (strain HI4320): ribB (B4EW41)
- Pseudoalteromonas translucida (strain TAC 125): ribB (Q3IKS6)
- Pseudomonas aeruginosa (strain ATCC 15692 / DSM 22644 / CIP 104116 / JCM 14847 / LMG 12228 / 1C / PRS 101 / PAO1): ribB (Q9HWX4)
- Pseudomonas putida (strain ATCC 47054 / DSM 6125 / CFBP 8728 / NCIMB 11950 / KT2440): ribB (Q88QG4)
- Pseudomonas syringae pv. tomato (strain ATCC BAA-871 / DC3000): ribB (Q882G0)
- Pyricularia oryzae (strain 70-15 / ATCC MYA-4617 / FGSC 8958) (Rice blast fungus) (Magnaporthe oryzae): RIB3 (Q8TG90)
- Ralstonia nicotianae (strain ATCC BAA-1114 / GMI1000) (Ralstonia solanacearum): ribB (Q8XQN1)
- Rhodococcus erythropolis (strain PR4 / NBRC 100887): ribBA (C0ZZE5)
- Rhodococcus jostii (strain RHA1): ribBA (Q0S0K2)
- Rhodospirillum rubrum (strain ATCC 11170 / ATH 1.1.1 / DSM 467 / LMG 4362 / NCIMB 8255 / S1): ribB (Q2RS98)
- Saccharomyces cerevisiae (strain ATCC 204508 / S288c) (Baker's yeast): RIB3 (Q99258)
- Salinispora arenicola (strain CNS-205): ribBA (A8LY38)
- Salinispora tropica (strain ATCC BAA-916 / DSM 44818 / JCM 13857 / NBRC 105044 / CNB-440): ribBA (A4X639)
- Salmonella agona (strain SL483): ribB (B5F690)
- Salmonella arizonae (strain ATCC BAA-731 / CDC346-86 / RSK2980): ribB (A9MPW6)
- Salmonella choleraesuis (strain SC-B67): ribB (Q57JR5)
- Salmonella dublin (strain CT_02021853): ribB (B5FHS9)
- Salmonella enteritidis PT4 (strain P125109): ribB (B5QZ31)
- Salmonella gallinarum (strain 287/91 / NCTC 13346): ribB (B5REF3)
- Salmonella heidelberg (strain SL476): ribB (B4TI45)
- Salmonella newport (strain SL254): ribB (B4T665)
- Salmonella paratyphi A (strain AKU_12601): ribB (B5BG06)
- Salmonella paratyphi A (strain ATCC 9150 / SARB42): ribB (Q5PMU5)
- Salmonella paratyphi B (strain ATCC BAA-1250 / SPB7): ribB (A9N5X2)
- Salmonella paratyphi C (strain RKS4594): ribB (C0PYW8)
- Salmonella schwarzengrund (strain CVM19633): ribB (B4TVS9)
- Salmonella typhi: ribB (P66033)
- Salmonella typhimurium (strain LT2 / SGSC1412 / ATCC 700720): ribB (P66032)
- Schizosaccharomyces pombe (strain 972 / ATCC 24843) (Fission yeast): SPBC23E6.06c (O60181)
- Serratia proteamaculans (strain 568): ribB (A8GJU0)
- Shewanella baltica (strain OS155 / ATCC BAA-1091): ribB (A3DAC1)
- Shewanella baltica (strain OS185): ribB (A6WHL6)
- Shewanella baltica (strain OS195): ribB (A9KVB7)
- Shewanella baltica (strain OS223): ribB (B8E3W7)
- Shewanella frigidimarina (strain NCIMB 400): ribB (Q07WC1)
- Shewanella halifaxensis (strain HAW-EB4): ribB (B0TMY9)
- Shewanella loihica (strain ATCC BAA-1088 / PV-4): ribB (A3Q8W5)
- Shewanella oneidensis (strain ATCC 700550 / JCM 31522 / CIP 106686 / LMG 19005 / NCIMB 14063 / MR-1): ribB (Q8EKF2)
- Shewanella pealeana (strain ATCC 700345 / ANG-SQ1): ribB (A8GYS3)
- Shewanella piezotolerans (strain WP3 / JCM 13877): ribB (B8CH19)
- Shewanella putrefaciens (strain CN-32 / ATCC BAA-453): ribB (A4Y1N7)
- Shewanella sediminis (strain HAW-EB3): ribB (A8G1K1)
- Shewanella sp. (strain ANA-3): ribB (A0KRF9)
- Shewanella sp. (strain MR-4): ribB (Q0HP01)
- Shewanella sp. (strain MR-7): ribB (Q0I0H0)
- Shewanella sp. (strain W3-18-1): ribB (A1RPZ7)
- Shewanella woodyi (strain ATCC 51908 / MS32): ribB (B1KNY2)
- Shigella boydii serotype 18 (strain CDC 3083-94 / BS512): ribB (B2U1F0)
- Shigella boydii serotype 4 (strain Sb227): ribB (Q31WZ1)
- Shigella dysenteriae serotype 1 (strain Sd197): ribB (Q32BS1)
- Shigella flexneri: ribB (P0A7J2)
- Shigella flexneri serotype 5b (strain 8401): ribB (Q0T0L7)
- Shigella sonnei (strain Ss046): ribB (Q3YXK0)
- Shouchella clausii (strain KSM-K16) (Alkalihalobacillus clausii): ribBA (Q5WH08)
- Sodalis glossinidius (strain morsitans): ribB (Q2NWD7)
- Staphylococcus aureus (strain COL): ribBA (Q5HF07)
- Staphylococcus aureus (strain MRSA252): ribBA (Q6GFT5)
- Staphylococcus aureus (strain MSSA476): ribBA (Q6G8G1)
- Staphylococcus aureus (strain MW2): ribBA (Q8NW14)
- Staphylococcus aureus (strain Mu50 / ATCC 700699): ribBA (Q99TA0)
- Staphylococcus aureus (strain N315): ribBA (Q7A511)
- Staphylococcus epidermidis (strain ATCC 12228 / FDA PCI 1200): ribBA (Q8CNU2)
- Staphylococcus epidermidis (strain ATCC 35984 / DSM 28319 / BCRC 17069 / CCUG 31568 / BM 3577 / RP62A): ribBA (Q5HNE3)
- Staphylococcus haemolyticus (strain JCSC1435): ribBA (Q4L7B1)
- Staphylococcus saprophyticus subsp. saprophyticus (strain ATCC 15305 / DSM 20229 / NCIMB 8711 / NCTC 7292 / S-41): ribBA (Q49YJ7)
- Sulfurospirillum multivorans (Dehalospirillum multivorans): ribB (O68249)
- Synechocystis sp. (strain ATCC 27184 / PCC 6803 / Kazusa): ribBA (P74104)
- Syntrophomonas wolfei subsp. wolfei (strain DSM 2245B / Goettingen): ribBA (Q0AXM5)
- Syntrophotalea carbinolica (strain DSM 2380 / NBRC 103641 / GraBd1) (Pelobacter carbinolicus): ribB (Q3A668)
- Thermoanaerobacter pseudethanolicus (strain ATCC 33223 / 39E) (Clostridium thermohydrosulfuricum): ribBA (B0KAI2)
- Thermoanaerobacter sp. (strain X514): ribBA (B0K0Y9)
- Thermotoga maritima (strain ATCC 43589 / DSM 3109 / JCM 10099 / NBRC 100826 / MSB8): ribBA (Q9X2E6)
- Tolumonas auensis (strain DSM 9187 / NBRC 110442 / TA 4): ribB (C4LDD2)
- Vibrio atlanticus (strain LGP32) (Vibrio splendidus (strain Mel32)): ribB (B7VT10)
- Vibrio cholerae serotype O1 (strain ATCC 39315 / El Tor Inaba N16961): ribB (Q9KKP2)
- Vibrio cholerae serotype O1 (strain ATCC 39541 / Classical Ogawa 395 / O395): ribB (A5F159)
- Vibrio cholerae serotype O1 (strain M66-2): ribB (C3LWX2)
- Vibrio harveyi (Beneckea harveyi): ribB (P16448)
- Vibrio parahaemolyticus serotype O3:K6 (strain RIMD 2210633): ribB (Q87GR5)
- Vibrio vulnificus (strain CMCP6): ribB (Q8D485)
- Vibrio vulnificus (strain YJ016): ribB (Q7MFR0)
- Wigglesworthia glossinidia brevipalpis: ribB (Q8D2W5)
- Wolinella succinogenes (strain ATCC 29543 / DSM 1740 / CCUG 13145 / JCM 31913 / LMG 7466 / NCTC 11488 / FDC 602W) (Vibrio succinogenes): ribB (Q7M936)
- Yersinia enterocolitica serotype O:8 / biotype 1B (strain NCTC 13174 / 8081): ribB (A1JQV2)
- Yersinia pestis: ribB (Q8ZI56)
- Yersinia pestis (strain Pestoides F): ribB (A4THU2)
- Yersinia pestis bv. Antiqua (strain Angola): ribB (A9R7D2)
- Yersinia pestis bv. Antiqua (strain Antiqua): ribB (Q1C377)
- Yersinia pestis bv. Antiqua (strain Nepal516): ribB (Q1CMD1)
- Yersinia pseudotuberculosis serotype I (strain IP32953): ribB (Q665V6)
- Yersinia pseudotuberculosis serotype IB (strain PB1/+): ribB (B2K2H0)
- Yersinia pseudotuberculosis serotype O:1b (strain IP 31758): ribB (A7FE82)
- Yersinia pseudotuberculosis serotype O:3 (strain YPIII): ribB (B1JM30)
